Curated chemical-gene interactions, Comparative Toxicogenomics Database
Organism: Rattus norvegicus

Effects on cell and tissue processes:
- the compound results in increased positive regulation of cell death, in Pituitary Gland, Cell Line, Tumor (PMID 31566444)

Compound: rosaramicin (MeSH C060286)
